A KEGG ortholog group

## Pathways
- Mineral absorption (map04978)
- Chemical carcinogenesis - reactive oxygen species (map05208)

## Functional classification
- KEGG Orthology (KO) > Brite Hierarchies > Protein families: signaling and cellular processes > Transporters
- Transporters > Solute carrier family (SLC) > SLC26: Multifunctional anion exchanger

This ortholog is solute carrier family 26 (sulfate anion transporter), member 6.
KEGG ortholog K14704
Symbol: SLC26A6

## Genes in model organisms
- Homo sapiens (human): SLC26A6
- Mus musculus (house mouse): Slc26a6
- Rattus norvegicus (rat): Slc26a6
- Danio rerio (zebrafish): slc26a6.2, slc26a6l2, slc26a6.1, slc26a6l1

## Cross-references
- GO: 0008271 0015301
- TC: 2.A.53.2.7 2.A.53.2.8

## References
- Mount DB and Romero MF. The SLC26 gene family of multifunctional anion exchangers. Pflugers Arch 447:710-21 (2004) doi:10.1007/s00424-003-1090-3
- Lohi H et al. Mapping of five new putative anion transporter genes in human and characterization of SLC26A6, a candidate gene for pancreatic anion exchanger. Genomics 70:102-12 (2000) doi:10.1006/geno.2000.6355
